Organism: Homo sapiens

Complexes listed under this subunit:
[this subunit] x2 [PDB; PDB:3nkv]
TBC1D20 x5, [this subunit] x5 [PDB; PDB:4hlq]
MICAL2, [this subunit] [PDB; PDB:5szh, PDB:5szk]

Subunit: RAB1B